Reaction: ultra-long-chain-di-unsaturated-acyl-[acyl-carrier protein]:malonyl-[acyl-carrier protein] C-acyltransferase (decarboxylating)
KEGG reaction R13270

## Equation
Ultra-long-chain di-unsaturated acyl-[acyl-carrier protein] + Malonyl-[acyl-carrier protein] <=> Ultra-long-chain di-unsaturated 3-oxo-fatty acyl-[acyl-carrier protein] + CO2 + Acyl-carrier protein

## Compounds
* CO2 (C00011, CO2)
* Acyl-carrier protein (C00229, HSR)
* Malonyl-[acyl-carrier protein] (C01209, C3H3O3SR)
* Ultra-long-chain di-unsaturated acyl-[acyl-carrier protein] (C22869, C5H8OSR(R1))
* Ultra-long-chain di-unsaturated 3-oxo-fatty acyl-[acyl-carrier protein] (C22870, C5H6O2SR(R1))

## Substrate-product pairs
* Acyl-carrier protein / Ultra-long-chain di-unsaturated acyl-[acyl-carrier protein] (RC00039)
* Malonyl-[acyl-carrier protein] / Ultra-long-chain di-unsaturated 3-oxo-fatty acyl-[acyl-carrier protein] (RC02888)

## Pathways
* Mycolic acid biosynthesis (map00074)
* Metabolic pathways (map01100)
* Biosynthesis of secondary metabolites (map01110)

## Modules
* Meromycolic acid biosynthesis, initiation and elongation FAS II (KasA and KasB) (M00886)

## Enzymes
* meromycolic acid 3-oxoacyl-(acyl carrier protein) synthase II (EC 2.3.1.294)

## Orthologs
* meromycolic acid 3-oxoacyl-[acyl-carrier protein] synthase II (kasB, K27070)
